Signaling pathways that intrinsically regulate GSC self-renewal and cystoblast differentiation
Nuclear receptors linking physiology and germline stem cells in Drosophila. Danielle S. Finger, et al. Vitam Horm. ;116:327-362. PMC8063499, F2

Signaling pathways that intrinsically regulate GSC self-renewal and cystoblast differentiation. Ecdysone levels are increased due to sex peptide, which is deposited during mating and made in later stage follicles. Ecdysone is received in cap cells (pink) and GSCs (dark green). Terminal filament cells (purple) secrete the ligand Unpaired (Upd) to cap cells to stimulate the Jak/Stat pathway. The Jak/Stat pathway and ecdysone signaling regulate BMP signaling. EcR/Usp binds to Tai to control cap cell function. EcR regulates the BMP signaling pathway to regulate GSC self-renewal. The BMP ligands Gbb and Dpp are secreted from cap cells to the receptors on GSCs. This phosphorylates Mad, which will dimerize with Med and repress bam transcription. Ecdysone targets are intrinsically required to maintain GSC self-renewal. In differentiating CBs (light green) bam is transcribed and represses E-cadherin and Nos thereby committing the cell to differentiation.

Text mining of the figure suggests these Drosophila melanogaster genes: tkv, sax, put, Iswi, Med, EcR, usp, tai, gbb, dpp, bgcn, bam, Nos, nanos, arm, pum
